Relations of Homo sapiens GPX2 in Comparative Toxicogenomics Database, through Pathway Commons
This database curates links between chemicals and genes. Its gene-to-gene pairs are inferred by rule, often only because both genes are linked to the same chemical, so the cited papers may not show a direct effect.

GPX2 catalyses a step that follows the step catalysed by AKR1C3 [PMID 8428933, 21910479]; AKR7A2 [PMID 8428933, 21910479]; ALB [PMID 8428933, 11961005]; ALOX5 [PMID 3006030, 3118366, 3164719, 6816802, 8428933, 10549853 and 2 more]; AOC3 [PMID 2051998, 3111885, 4156831, 7040832, 8255365, 8428933 and 22 more]; APP [PMID 8428933, 12192006, 24276282]; ATP7A [PMID 8428933, 29058724]; CAT [PMID 7491977, 8428933, 9825118, 11297530, 11641398, 18930813 and 7 more]; CSF2 [PMID 8428933, 37871686]; CYP1A1 [PMID 8428933, 25061110]; CYP1A2 [PMID 8428933, 25061110]; CYP2C9 [PMID 8428933, 25061110]; CYP2D6 [PMID 8428933, 25061110]; CYP2E1 [PMID 8428933, 25061110]; CYP3A4 [PMID 8428933, 25061110]; CYP4A11 [PMID 8428933, 25061110]; DCXR [PMID 8428933, 28595002]; GPX1 [PMID 8428933, 8824885]; HTN3 [PMID 8428933, 18975018]; IAPP [PMID 8428933, 23793354]; IFNG [PMID 8428933, 24518246]; IGF1 [PMID 8428933, 22843358]; IL13 [PMID 8428933, 24518246]; IL1B [PMID 8428933, 10802230]; INS [PMID 8428933, 22031853].
GPX2 catalyses a step that follows the step catalysed by NQO1 [PMID 8428933, 9343371, 15044633]; POR [PMID 8428933, 20561902, 21215309, 25061110, 27558805, 29058724]; PRDX1 [PMID 8428933]; PRKCD [PMID 8428933, 25523949]; PRNP [PMID 8428933, 17112476]; SIRT6 [PMID 8428933, 36356655]; SLC45A4 [PMID 8428933, 29058724]; SNCA [PMID 8428933]; SOD1 [PMID 807573, 1332049, 1904126, 2853161, 3457020, 3532102 and 14 more]; SOD2 [PMID 8428933, 10334867, 10464329, 11297530, 12538496, 16162655 and 6 more]; TNF [PMID 7534305, 8428933, 9374527, 10802230, 12723939, 19608869 and 1 more]; VEGFA [PMID 8428933, 31162603].
GPX2 controls consumption of cumene hydroperoxide [PMID 8428933]; hydrogen peroxide [PMID 807573, 3457020, 8428933, 15802613, 16401067, 17015272 and 4 more]; linoleic acid hydroperoxide [PMID 8428933]; tert-butyl hydroperoxide [PMID 8428933].
GPX2 has its expression controlled by BMP4 [PMID 34480604]; EGF [PMID 34480604]; FGF1 [PMID 34480604]; FGF2 [PMID 34480604]; FGF9 [PMID 34480604]; HGF [PMID 34480604]; INHBA [PMID 34480604]; NFE2L2 [PMID 22546375]; PPARA [PMID 19710929]; TGFB1 [PMID 30165855]; TP53 [PMID 15016801]; WNT3A [PMID 34480604].
GPX2 is affected by (S)-naringenin [PMID 24561720]; 17beta-estradiol [PMID 17404688, 19619570, 20106945, 21185374, 30165855]; 2,3,7,8-tetrachlorodibenzodioxine [PMID 19619570, 21215274, 26159488]; 3,3',5,5'-tetrabromobisphenol A [PMID 31326446]; 4-hydroxynon-2-enal [PMID 12419474]; 4-hydroxyphenyl retinamide [PMID 15623509]; 4-nitroquinoline N-oxide; 5-fluorouracil; 9-cis-retinoic acid [PMID 15623509]; Arsenic [PMID 19945496, 32525701, 36861143]; Augmentin [PMID 34767876]; Bardoxolone methyl [PMID 34480604]; CGP 52608 [PMID 28238834]; CHIR 99021 [PMID 34480604]; Glucose [PMID 32942007]; Gold [PMID 25523186, 36057382]; L-ascorbic acid [PMID 16443354, 17639512, 34480604]; L-ascorbic acid 2-phosphate [PMID 34480604]; N(alpha)-methyl-L-tryptophan [PMID 31054353]; Resveratrol [PMID 17210444, 23557933, 25905778]; Silver [PMID 22546375]; Tetrachlorobisphenol A [PMID 31326446]; XAV939 [PMID 34480604]; aflatoxin B1 [PMID 20106945]; all-trans-retinoic acid [PMID 10498757, 16443354, 17045167].
GPX2 is affected by antimonite [PMID 32076005]; arotinoid acid [PMID 34480604]; arsenite(3-) [PMID 32076005]; atazanavir sulfate [PMID 32152650, 33819548]; azathioprine [PMID 18222062]; benzo[a]pyrene [PMID 15735009, 20868228, 22228805, 25908611, 27901495, 32234424]; bis(2-chloroethyl) sulfide [PMID 25102026]; bisphenol A [PMID 25181051, 30903817]; butanal [PMID 26079696]; cadmium sulfate [PMID 18654764]; calcitriol [PMID 21592394]; cannabidiol [PMID 31518892]; carbamazepine [PMID 24752500]; cerium trichloride [PMID 28954213]; chenodeoxycholic acid [PMID 32152650, 33819548]; cinnamaldehyde [PMID 19000754]; cisplatin [PMID 24865317, 27392435]; clavulanic acid [PMID 34767876]; cobalt dichloride [PMID 18654764, 19376846]; copper(II) oxide [PMID 32285662]; cortisol [PMID 34480604]; cyclosporin A [PMID 20106945, 27989131, 32152650, 33819548]; cyfluthrin [PMID 31330490]; cylindrospermopsin [PMID 24921660]; deoxycholic acid [PMID 32152650, 33819548].
GPX2 is affected by diclofenac [PMID 24752500]; diethyl maleate [PMID 34480604]; dioxygen [PMID 35883890]; endosulfan [PMID 26159488]; glucobrassicin [PMID 20868228]; glucoraphanin analog [PMID 20868228]; glycochenodeoxycholic acid [PMID 32152650, 33819548]; glycocholic acid [PMID 32152650, 33819548]; glycodeoxycholic acid [PMID 32152650, 33819548]; hydrogen peroxide [PMID 12414654, 20044591]; hydroquinone [PMID 31256213]; isotretinoin [PMID 15623509]; lead(II) chloride [PMID 18654764]; menadione [PMID 12414654]; mercaptopurine [PMID 18222062]; methylarsonous acid [PMID 20886546, 23876855]; methylmercury chloride [PMID 28001369]; nefazodone [PMID 32152650, 33819548]; nickel atom [PMID 25583101]; obeticholic acid [PMID 27939613]; paracetamol [PMID 21420995, 22230336, 25242409, 29067470, 33819548, 34390818]; paraquat [PMID 10806356, 24561720]; pentane-2,3-dione [PMID 30710127]; perfluorooctanoic acid [PMID 20118188, 37302725]; pirinixic acid [PMID 19710929].
GPX2 is affected by progesterone [PMID 17404688]; propanal [PMID 26079696]; quercetin [PMID 16455785, 17210444, 17639512, 18095365, 21632981, 30152185]; silicon dioxide [PMID 25351596, 25895662]; sodium arsenate [PMID 12727804]; sodium arsenite [PMID 20886546, 21396911, 23876855, 29301061, 36586010]; tert-butyl hydroperoxide [PMID 10806356, 12414654, 12419474]; testosterone [PMID 21592394]; tris(2-butoxyethyl) phosphate [PMID 29024780]; troglitazone [PMID 25572481]; valproic acid [PMID 29154799]; zinc dichloride [PMID 18947441].
GPX2 is in a complex with RORA.